Routes for the in vivo production of glyceraldehyde (GA)/methylglyoxal (MGO)
Intracellular Toxic AGEs (TAGE) Triggers Numerous Types of Cell Damage. Masayoshi Takeuchi, et al. Biomolecules. 2021 Mar;11(3):387. PMC8001776, F2

Routes for the in vivo production of glyceraldehyde (GA)/methylglyoxal (MGO). The glycolytic intermediate glyceraldehyde 3-phosphate (GA3P) is generally catabolized (glycolysis) by the enzyme GA3P dehydrogenase (GAPDH). However, decreases in the enzymatic activity of GAPDH result in the intracellular accumulation of GA3P. As a consequence, GA3P is metabolized via an alternative pathway, which increases the concentration of GA. Fructokinase phosphorylates fructose to fructose 1-phosphate (F1P), which is then converted into dihydroxyacetone phosphate (DHAP) and GA by aldolase B (fructolysis). MGO is mainly produced as a byproduct of non-enzymatic reactions with GA3P or DHAP during glycolysis. The most effective MGO metabolic pathway is the glyoxalase system, which converts MGO to D-lactate. G6P: glucose 6-phosphate; F6P: fructose 6-phosphate; F1,6DP: fructose 1,6-diphosphate; AR: aldose reductase; SDH: sorbitol dehydrogenase; FK: fructokinase; GLO1: glyoxalase 1; GLO2: glyoxalase 2.

Possible Homo sapiens genes, matched automatically to the figure's text: AR, GAPDH, GLO1
